Glycan: (Fuc)1 (Gal)4 (GlcNAc)6 (Man)3
KEGG glycan G11899

## Properties
- Mass: 2518.3
- Composition: (Fuc)1 (Gal)4 (GlcNAc)6 (Man)3

## Cross-references
- CCSD
- GlyTouCan: G47756FE
- JCGGDB: JCGG-STR015738
